Reaction: H(+) (MNXM1) + (19E)-geissoschizine (MNXM733705) + NADPH (MNXM738702) = NADP(+) (MNXM5) + (16R,19Z)-isositsirikine (MNXM819154)
Mass and charge balanced.
Compounds:
- H(+) (MNXM1; mnx:PROTON), H, charge 1, SMILES [H+]
- (19E)-geissoschizine (MNXM733705; chebi:17037), C21H24N2O3, charge 0, SMILES C/C=C1/CN2CCC3=C(NC4=CC=CC=C43)[C@@H]2C[C@@H]1/C(=C/O)C(=O)OC
- NADPH (MNXM738702; chebi:57783), C21H26N7O17P3, charge -4, SMILES NC(=O)C1=CN([C@@H]2O[C@H](COP(=O)([O-])OP(=O)([O-])OC[C@H]3O[C@@H](N4C=NC5=C4N=CN=C5N)[C@H](OP(=O)([O-])[O-])[C@@H]3O)[C@@H](O)[C@H]2O)C=CC1
- NADP(+) (MNXM5; chebi:58349), C21H25N7O17P3, charge -3, SMILES NC(=O)C1=CC=C[N+]([C@@H]2O[C@H](COP(=O)([O-])OP(=O)([O-])OC[C@H]3O[C@@H](N4C=NC5=C4N=CN=C5N)[C@H](OP(=O)([O-])[O-])[C@@H]3O)[C@@H](O)[C@H]2O)=C1
- (16R,19Z)-isositsirikine (MNXM819154; chebi:233403), C21H26N2O3, charge 0, SMILES C/C=C1\CN2CCC3=C(NC4=CC=CC=C43)[C@@H]2C[C@@H]1[C@H](CO)C(=O)OC

The same reaction in each source database:
- MetaCyc: (16R,19Z)-isositsirikine + NADP+ <= 19E-geissoschizine + NADPH + H+
- Rhea: (19E)-geissoschizine + NADPH + H(+) = (16R,19Z)-isositsirikine + NADP(+)

Names: geissoschizine dehydrogenase
EC numbers: 1.3.1.36 (geissoschizine dehydrogenase)
Source identifiers: MetaCyc RXN-19982, Rhea 83843
MetaNetX MNXR164528
